Automatic matches of the figure's words to Homo sapiens gene names (unchecked): PCYT2, PEMT, PC, PSD

Caption: Phospholipid biosynthetic pathways. PE is made by the CDP-ethanolamine pathway in the ER (left) or from PS via the action of PSD in mitochondria. PC is made by the CDP-choline pathway (right) or from PE through the PEMT pathway in the ER and mitochondria-associated membranes of the ER. PS is produced from PE and PC via PSS2 and PSS1 pathways in the mitochondria associated membranes of the ER. Ethanolamine kinase: EthK; CTP: ethanolaminephosphate; cytidylyltransferase: ET; CDP: diacylglycerol ethanolamine and choline phosphotransferases: EPT and CPT; choline kinase: CK; CTP: cholinephosphate cytidylyltransferase: CT; CDP: diacylglycerol choline and ethanolamine phosphotransferases: CPT and EPT; Phosphatidylethanolamine N-methyltransferase: PEMT; phosphatidylserine synthase 1: PSS1; phosphatidylserine synthase 2: PSS2.
Paper: Forms, Crosstalks, and the Role of Phospholipid Biosynthesis in Autophagy. Leanne Pereira, et al. Int J Cell Biol. 2012;2012:931956. PMC3265067, F7
Pathway figure: Phospholipid biosynthetic pathways
